Pathway: L-rhamnose degradation
Organism: Azotobacter vinelandii (strain DJ / ATCC BAA-1303)

Class: Carbohydrate degradation

Member: L-rhamnose 1-dehydrogenase (NAD(P)(+)), gene LRA1 (Avin_09160), UniProt C1DMX5, EC 1.1.1.378
  L-rhamnofuranose + NAD(+) => L-rhamnono-1,4-lactone + NADH + H(+) [RHEA:12649] PMID:18505728, PMID:33482017
  L-rhamnofuranose + NADP(+) => L-rhamnono-1,4-lactone + NADPH + H(+) [RHEA:42668] PMID:18505728, PMID:33482017
  Function: NAD(P)-dependent dehydrogenase that catalyzes the oxidation of L-rhamnose to L-rhamnono-1,4-lactone (PubMed:18505728, PubMed:33482017). Also shows high activity with L-lyxose and low activity with L-mannose and L-fucose (PubMed:18505728, PubMed:33482017). Can utilize either NAD(+) or NADP(+), with a strong preference for NADP(+) (PubMed:18505728, PubMed:33482017). Catalyzes the first step in an alternative pathway for rhamnose utilization that does not involve phosphorylated intermediates (PubMed:18505728).
  Evidence for the pathway: curator inference (PMID:18505728)
